Pathway: phosphatidylethanolamine biosynthesis
Organism: Ruegeria sp. (strain TM1040) (Silicibacter sp.)

Class: Phospholipid metabolism

Sub-pathway: phosphatidylethanolamine from CDP-diacylglycerol
Step 2 of 2: Phosphatidylserine decarboxylase proenzyme, gene psd (TM1040_3084), UniProt Q1GMQ8, EC 4.1.1.65
  a 1,2-diacyl-sn-glycero-3-phospho-L-serine + H(+) = a 1,2-diacyl-sn-glycero-3-phosphoethanolamine + CO2 [RHEA:20828]
  Cofactors: pyruvate
  Location: Cell membrane; Peripheral membrane protein
  Function: Catalyzes the formation of phosphatidylethanolamine (PtdEtn) from phosphatidylserine (PtdSer).
  Evidence for the pathway: by sequence model
